Reaction class: C1d-C5a:C1b-*:C1b+C6a+O1a-C1b+C6a+O5a
KEGG reaction class RC00067 (atom-type changes at the reaction centre, the different atoms and the matched atoms)

[Substrate-product pairs]
  Oxaloacetate / Citrate
  2-Oxo-6-methylthiohexanoic acid / 2-(4'-Methylthio)butylmalic acid
  Phenylpyruvate / 2-Benzylmalic acid
  Oxaloacetate / (3S)-Citryl-CoA
  2-Oxo-7-methylthioheptanoic acid / 2-(5'-Methylthio)pentylmalic acid
  3-(Hydrohydroxyphosphoryl)pyruvate / 2-Phosphinomethylmalate
  2-Oxoadipate / (R)-(Homo)2-citrate
  4-Methylthio-2-oxobutanoic acid / 2-(2'-Methylthio)ethylmalic acid
  2-Oxo-8-methylthiooctanoic acid / 2-(6'-Methylthio)hexylmalic acid
  2-Oxo-5-methylthiopentanoic acid / 2-(3'-Methylthio)propylmalic acid
  2-Oxo-9-methylthiononanoic acid / 2-(7'-Methylthio)heptylmalic acid
  2-Oxoglutarate / (R)-2-Hydroxybutane-1,2,4-tricarboxylate
  Oxaloacetate / 4-Carboxy-4-hydroxy-2-oxoadipate
  2-Oxobutanoate / (R)-2-Ethylmalate
  2-Propylmalate / 2-Oxopentanoic acid
  2-Oxopimelate / (R)-(Homo)3-citrate
  3-Phosphonopyruvate / (R)-2-(Phosphonomethyl)malate

[Reactions]
  Citrate <=> Acetate + Oxaloacetate (R00362)
  2-Oxo-6-methylthiohexanoic acid + Acetyl-CoA + H2O <=> 2-(4'-Methylthio)butylmalic acid + CoA (R08627)
  Phenylpyruvate + Acetyl-CoA + H2O <=> 2-Benzylmalic acid + CoA (R10500)
  Citrate + CoA <=> Acetyl-CoA + H2O + Oxaloacetate (R00351)
  (3S)-Citryl-CoA <=> Acetyl-CoA + Oxaloacetate (R00354)
  2-Oxo-7-methylthioheptanoic acid + Acetyl-CoA + H2O <=> 2-(5'-Methylthio)pentylmalic acid + CoA (R08631)
  3-(Hydrohydroxyphosphoryl)pyruvate + Acetyl-CoA + H2O <=> 2-Phosphinomethylmalate + CoA (R08870)
  2-Oxoadipate + Acetyl-CoA + H2O <=> (R)-(Homo)2-citrate + CoA (R08331)
  4-Methylthio-2-oxobutanoic acid + Acetyl-CoA + H2O <=> 2-(2'-Methylthio)ethylmalic acid + CoA (R08619)
  2-Oxo-8-methylthiooctanoic acid + Acetyl-CoA + H2O <=> 2-(6'-Methylthio)hexylmalic acid + CoA (R08640)
  2-Oxo-5-methylthiopentanoic acid + Acetyl-CoA + H2O <=> 2-(3'-Methylthio)propylmalic acid + CoA (R08623)
  2-Oxo-9-methylthiononanoic acid + Acetyl-CoA + H2O <=> 2-(7'-Methylthio)heptylmalic acid + CoA (R08644)
  Acetyl-CoA + H2O + 2-Oxoglutarate <=> (R)-2-Hydroxybutane-1,2,4-tricarboxylate + CoA (R00271)
  ATP + Citrate + CoA <=> ADP + Orthophosphate + Acetyl-CoA + Oxaloacetate (R00352)
  4-Carboxy-4-hydroxy-2-oxoadipate <=> Oxaloacetate + Pyruvate (R00350)
  (R)-2-Ethylmalate + CoA <=> Acetyl-CoA + H2O + 2-Oxobutanoate (R00998)
  2-Propylmalate + CoA <=> 2-Oxopentanoic acid + Acetyl-CoA + H2O (R05063)
  2-Oxopimelate + Acetyl-CoA + H2O <=> (R)-(Homo)3-citrate + CoA (R08332)
  Acetyl-CoA + H2O + 3-Phosphonopyruvate <=> (R)-2-(Phosphonomethyl)malate + CoA (R11708)

[Pathways]
  Citrate cycle (TCA cycle) (rn00020)
  Lysine biosynthesis (rn00300)
  Benzoate degradation (rn00362)
  Phenylalanine, tyrosine and tryptophan biosynthesis (rn00400)
  Phosphonate and phosphinate metabolism (rn00440)
  Glyoxylate and dicarboxylate metabolism (rn00630)
  Methane metabolism (rn00680)
  Other carbon fixation pathways (rn00720)
  Glucosinolate biosynthesis (rn00966)
  Metabolic pathways (rn01100)
  Biosynthesis of secondary metabolites (rn01110)
  Microbial metabolism in diverse environments (rn01120)
  Carbon metabolism (rn01200)
  2-Oxocarboxylic acid metabolism (rn01210)
  Biosynthesis of amino acids (rn01230)
  Biosynthesis of cofactors (rn01240)

[Orthologs]
  citrate lyase subunit alpha / citrate CoA-transferase [EC:2.8.3.10] (K01643)
  citrate lyase subunit beta / citryl-CoA lyase [EC:4.1.3.34] (K01644)
  citrate lyase subunit gamma (acyl carrier protein) (K01646)
  citrate synthase [EC:2.3.3.1] (K01647)
  ATP citrate (pro-S)-lyase [EC:2.3.3.8] (K01648)
  homocitrate synthase [EC:2.3.3.14] (K01655)
  2-methylcitrate synthase [EC:2.3.3.5] (K01659)
  homocitrate synthase NifV [EC:2.3.3.14] (K02594)
  citrate (Re)-synthase [EC:2.3.3.3] (K05942)
  4-hydroxy-4-methyl-2-oxoglutarate aldolase [EC:4.1.3.17] (K10218)
  methanogen homocitrate synthase [EC:2.3.3.14 2.3.3.-] (K10977)
  2-phosphinomethylmalate synthase [EC:2.3.3.18] (K12910)
  ATP-citrate lyase alpha-subunit [EC:2.3.3.8] (K15230)
  ATP-citrate lyase beta-subunit [EC:2.3.3.8] (K15231)
  citryl-CoA lyase [EC:4.1.3.34] (K15234)
  methylthioalkylmalate synthase 1 [EC:2.3.3.17] (K15741)
  methylthioalkylmalate synthase 3 [EC:2.3.3.17] (K15742)
  benzylmalate synthase [EC:2.3.3.-] (K17748)
  2-phosphonomethylmalate synthase [EC:2.3.3.19] (K21934)
  2-methylcitrate synthase [EC:2.3.3.5] (K27797)
